Heterotrimeric GTP-binding protein coupled receptor signaling pathway (through G alpha i, adenylate cyclase and cAMP) ( GPCR signaling (G alpha i) ) (part 13 of 13)
Source: INOH, through Pathway Commons. Organism: Homo sapiens.
Pathway Commons derived these pairs by rule from the database's reactions. Any PMIDs belong to those reactions, and may not test the pair. Where INOH names a whole class, such as kinases, every member is listed, tested or not.

Network:
- Found in complexes with one another: GRM7, INHBB [PMID 14734786].
- Found in complexes with one another: GRM7, INHBC [PMID 14734786].
- Found in complexes with one another: GRM7, INHBE [PMID 14734786].
- Found in complexes with one another: GRM7, INS [PMID 14734786].
- Found in complexes with one another: GRM7, JAG1 [PMID 14734786].
- Found in complexes with one another: GRM7, JAG2 [PMID 14734786].
- Found in complexes with one another: GRM7, KITLG [PMID 14734786].
- Found in complexes with one another: GRM7, KNG1 [PMID 14734786].
- Found in complexes with one another: GRM7, LEP [PMID 14734786].
- Found in complexes with one another: GRM7, LHB [PMID 14734786].
- Found in complexes with one another: GRM7, LIF [PMID 14734786].
- Found in complexes with one another: GRM7, LTA [PMID 14734786].
- Found in complexes with one another: GRM7, MLN [PMID 14734786].
- Found in complexes with one another: GRM7, MSTN [PMID 14734786].
- Found in complexes with one another: GRM7, NDP [PMID 14734786].
- Found in complexes with one another: GRM7, NGF [PMID 14734786].
- Found in complexes with one another: GRM7, NODAL [PMID 14734786].
- Found in complexes with one another: GRM7, NPPA [PMID 14734786].
- Found in complexes with one another: GRM7, NPY [PMID 14734786].
- Found in complexes with one another: GRM7, NRG1 [PMID 14734786].
- Found in complexes with one another: GRM7, NRG2 [PMID 14734786].
- Found in complexes with one another: GRM7, NRG3 [PMID 14734786].
- Found in complexes with one another: GRM7, NRG4 [PMID 14734786].
- Found in complexes with one another: GRM7, NTF3 [PMID 14734786].
- Found in complexes with one another: GRM7, NTF4 [PMID 14734786].
- Found in complexes with one another: GRM7, OXT [PMID 14734786].
- Found in complexes with one another: GRM7, PDGFA [PMID 14734786].
- Found in complexes with one another: GRM7, PDGFB [PMID 14734786].
- Found in complexes with one another: GRM7, POMC [PMID 14734786].
- Found in complexes with one another: GRM7, PPY [PMID 14734786].
- Found in complexes with one another: GRM7, PRL [PMID 14734786].
- Found in complexes with one another: GRM7, PRLH [PMID 14734786].
- Found in complexes with one another: GRM7, PYY [PMID 14734786].
- Found in complexes with one another: GRM7, SCT [PMID 14734786].
- Found in complexes with one another: GRM7, SHH [PMID 14734786].
- Found in complexes with one another: GRM7, SST [PMID 14734786].
- Found in complexes with one another: GRM7, TAC1 [PMID 14734786].
- Found in complexes with one another: GRM7, TAC3 [PMID 14734786].
- Found in complexes with one another: GRM7, TGFA [PMID 14734786].
- Found in complexes with one another: GRM7, TGFB1 [PMID 14734786].
- Found in complexes with one another: GRM7, TGFB2 [PMID 14734786].
- Found in complexes with one another: GRM7, TGFB3 [PMID 14734786].
- Found in complexes with one another: GRM7, THPO [PMID 14734786].
- Found in complexes with one another: GRM7, TNF [PMID 14734786].
- Found in complexes with one another: GRM7, TNFSF10 [PMID 14734786].
- Found in complexes with one another: GRM7, TRH [PMID 14734786].
- Found in complexes with one another: GRM7, TSHB [PMID 14734786].
- Found in complexes with one another: GRM7, TXLNA [PMID 14734786].
- Found in complexes with one another: GRM7, VEGFA [PMID 14734786].
- Found in complexes with one another: GRM7, VEGFB [PMID 14734786].
- Found in complexes with one another: GRM7, VEGFC [PMID 14734786].
- Found in complexes with one another: GRM7, VEGFD [PMID 14734786].
- Found in complexes with one another: GRM7, VIP [PMID 14734786].
- Found in complexes with one another: GRM7, WNT1 [PMID 14734786].
- Found in complexes with one another: GRM7, WNT10A [PMID 14734786].
- Found in complexes with one another: GRM7, WNT10B [PMID 14734786].
- Found in complexes with one another: GRM7, WNT11 [PMID 14734786].
- Found in complexes with one another: GRM7, WNT16 [PMID 14734786].
- Found in complexes with one another: GRM7, WNT2 [PMID 14734786].
- Found in complexes with one another: GRM7, WNT2B [PMID 14734786].
- Found in complexes with one another: GRM7, WNT3 [PMID 14734786].
- Found in complexes with one another: GRM7, WNT3A [PMID 14734786].
- Found in complexes with one another: GRM7, WNT4 [PMID 14734786].
- Found in complexes with one another: GRM7, WNT5A [PMID 14734786].
- Found in complexes with one another: GRM7, WNT5B [PMID 14734786].
- Found in complexes with one another: GRM7, WNT6 [PMID 14734786].
- Found in complexes with one another: GRM7, WNT7A [PMID 14734786].
- Found in complexes with one another: GRM7, WNT7B [PMID 14734786].
- Found in complexes with one another: GRM7, WNT8A [PMID 14734786].
- Found in complexes with one another: GRM7, WNT8B [PMID 14734786].
- Found in complexes with one another: GRM7, WNT9A [PMID 14734786].
- Found in complexes with one another: GRM7, WNT9B [PMID 14734786].
- Found in complexes with one another: GNAI1, GNB3, GNGT2, GRM8 [PMID 14734786].
- Found in complexes with one another: GNAI2, GNB5, GRM8 [PMID 14734786].
- Found in complexes with one another: AGT, GRM8 [PMID 14734786].
- Found in complexes with one another: AREG, GRM8 [PMID 14734786].
- Found in complexes with one another: AVP, GRM8 [PMID 14734786].
- Found in complexes with one another: BDNF, GRM8 [PMID 14734786].
- Found in complexes with one another: BMP10, GRM8 [PMID 14734786].
- Found in complexes with one another: BMP15, GRM8 [PMID 14734786].
- Found in complexes with one another: BMP2, GRM8 [PMID 14734786].
- Found in complexes with one another: BMP3, GRM8 [PMID 14734786].
- Found in complexes with one another: BMP4, GRM8 [PMID 14734786].
- Found in complexes with one another: BMP5, GRM8 [PMID 14734786].
- Found in complexes with one another: BMP6, GRM8 [PMID 14734786].
- Found in complexes with one another: BMP7, GRM8 [PMID 14734786].
- Found in complexes with one another: BMP8B, GRM8 [PMID 14734786].
- Found in complexes with one another: BTC, GRM8 [PMID 14734786].
- Found in complexes with one another: CALCA, GRM8 [PMID 14734786].
- Found in complexes with one another: CALCB, GRM8 [PMID 14734786].
- Found in complexes with one another: CCK, GRM8 [PMID 14734786].
- Found in complexes with one another: CD40LG, GRM8 [PMID 14734786].
- Found in complexes with one another: CD80, GRM8 [PMID 14734786].
- Found in complexes with one another: CD86, GRM8 [PMID 14734786].
- Found in complexes with one another: CGA, GRM8 [PMID 14734786].
- Found in complexes with one another: CRH, GRM8 [PMID 14734786].
- Found in complexes with one another: CSF2, GRM8 [PMID 14734786].
- Found in complexes with one another: CSF3, GRM8 [PMID 14734786].
- Found in complexes with one another: CXCL8, GRM8 [PMID 14734786].
- Found in complexes with one another: DBI, GRM8 [PMID 14734786].
- Found in complexes with one another: DHH, GRM8 [PMID 14734786].
- Found in complexes with one another: DLL1, GRM8 [PMID 14734786].
- Found in complexes with one another: DLL3, GRM8 [PMID 14734786].
- Found in complexes with one another: DLL4, GRM8 [PMID 14734786].
- Found in complexes with one another: EDN1, GRM8 [PMID 14734786].
- Found in complexes with one another: EDN2, GRM8 [PMID 14734786].
- Found in complexes with one another: EDN3, GRM8 [PMID 14734786].
- Found in complexes with one another: EGF, GRM8 [PMID 14734786].
- Found in complexes with one another: EPO, GRM8 [PMID 14734786].
- Found in complexes with one another: EREG, GRM8 [PMID 14734786].
- Found in complexes with one another: FASLG, GRM8 [PMID 14734786].
- Found in complexes with one another: FGF1, GRM8 [PMID 14734786].
- Found in complexes with one another: FGF10, GRM8 [PMID 14734786].
- Found in complexes with one another: FGF11, GRM8 [PMID 14734786].
- Found in complexes with one another: FGF13, GRM8 [PMID 14734786].
- Found in complexes with one another: FGF14, GRM8 [PMID 14734786].
- Found in complexes with one another: FGF16, GRM8 [PMID 14734786].
- Found in complexes with one another: FGF17, GRM8 [PMID 14734786].
- Found in complexes with one another: FGF18, GRM8 [PMID 14734786].
- Found in complexes with one another: FGF19, GRM8 [PMID 14734786].
- Found in complexes with one another: FGF2, GRM8 [PMID 14734786].
- Found in complexes with one another: FGF20, GRM8 [PMID 14734786].
- Found in complexes with one another: FGF21, GRM8 [PMID 14734786].
- Found in complexes with one another: FGF22, GRM8 [PMID 14734786].
- Found in complexes with one another: FGF23, GRM8 [PMID 14734786].
- Found in complexes with one another: FGF3, GRM8 [PMID 14734786].
- Found in complexes with one another: FGF4, GRM8 [PMID 14734786].
- Found in complexes with one another: FGF5, GRM8 [PMID 14734786].
- Found in complexes with one another: FGF6, GRM8 [PMID 14734786].
- Found in complexes with one another: FGF7, GRM8 [PMID 14734786].
- Found in complexes with one another: FGF8, GRM8 [PMID 14734786].
- Found in complexes with one another: FGF9, GRM8 [PMID 14734786].
- Found in complexes with one another: FSHB, GRM8 [PMID 14734786].
- Found in complexes with one another: GAL, GRM8 [PMID 14734786].
- Found in complexes with one another: GAST, GRM8 [PMID 14734786].
- Found in complexes with one another: GCG, GRM8 [PMID 14734786].
- Found in complexes with one another: GDF10, GRM8 [PMID 14734786].
- Found in complexes with one another: GDF11, GRM8 [PMID 14734786].
- Found in complexes with one another: GDF2, GRM8 [PMID 14734786].
- Found in complexes with one another: GDF3, GRM8 [PMID 14734786].
- Found in complexes with one another: GDF5, GRM8 [PMID 14734786].
- Found in complexes with one another: GDF6, GRM8 [PMID 14734786].
- Found in complexes with one another: GDF7, GRM8 [PMID 14734786].
- Found in complexes with one another: GDF9, GRM8 [PMID 14734786].
- Found in complexes with one another: GDNF, GRM8 [PMID 14734786].
- Found in complexes with one another: GH1, GRM8 [PMID 14734786].
- Found in complexes with one another: GHRH, GRM8 [PMID 14734786].
- Found in complexes with one another: GIP, GRM8 [PMID 14734786].
- Found in complexes with one another: GNRH1, GRM8 [PMID 14734786].
- Found in complexes with one another: GRM8, GRP [PMID 14734786].
- Found in complexes with one another: GRM8, HBEGF [PMID 14734786].
- Found in complexes with one another: GRM8, HGF [PMID 14734786].
- Found in complexes with one another: GRM8, IFNA1 [PMID 14734786].
- Found in complexes with one another: GRM8, IFNA10 [PMID 14734786].
- Found in complexes with one another: GRM8, IFNA13 [PMID 14734786].
- Found in complexes with one another: GRM8, IFNA14 [PMID 14734786].
- Found in complexes with one another: GRM8, IFNA16 [PMID 14734786].
- Found in complexes with one another: GRM8, IFNA17 [PMID 14734786].
- Found in complexes with one another: GRM8, IFNA2 [PMID 14734786].
- Found in complexes with one another: GRM8, IFNA21 [PMID 14734786].
- Found in complexes with one another: GRM8, IFNA4 [PMID 14734786].
- Found in complexes with one another: GRM8, IFNA5 [PMID 14734786].
- Found in complexes with one another: GRM8, IFNA6 [PMID 14734786].
- Found in complexes with one another: GRM8, IFNA7 [PMID 14734786].
- Found in complexes with one another: GRM8, IFNA8 [PMID 14734786].
- Found in complexes with one another: GRM8, IFNB1 [PMID 14734786].
- Found in complexes with one another: GRM8, IFNG [PMID 14734786].
- Found in complexes with one another: GRM8, IFNW1 [PMID 14734786].
- Found in complexes with one another: GRM8, IGF1 [PMID 14734786].
- Found in complexes with one another: GRM8, IGF2 [PMID 14734786].
- Found in complexes with one another: GRM8, IHH [PMID 14734786].
- Found in complexes with one another: GRM8, IL10 [PMID 14734786].
- Found in complexes with one another: GRM8, IL11 [PMID 14734786].
- Found in complexes with one another: GRM8, IL12A [PMID 14734786].
- Found in complexes with one another: GRM8, IL12B [PMID 14734786].
- Found in complexes with one another: GRM8, IL13 [PMID 14734786].
- Found in complexes with one another: GRM8, IL15 [PMID 14734786].
- Found in complexes with one another: GRM8, IL16 [PMID 14734786].
- Found in complexes with one another: GRM8, IL17A [PMID 14734786].
- Found in complexes with one another: GRM8, IL18 [PMID 14734786].
- Found in complexes with one another: GRM8, IL1A [PMID 14734786].
- Found in complexes with one another: GRM8, IL1B [PMID 14734786].
- Found in complexes with one another: GRM8, IL3 [PMID 14734786].
- Found in complexes with one another: GRM8, IL4 [PMID 14734786].
- Found in complexes with one another: GRM8, IL5 [PMID 14734786].
- Found in complexes with one another: GRM8, IL6 [PMID 14734786].
- Found in complexes with one another: GRM8, IL7 [PMID 14734786].
- Found in complexes with one another: GRM8, IL9 [PMID 14734786].
- Found in complexes with one another: GRM8, INHA [PMID 14734786].
- Found in complexes with one another: GRM8, INHBA [PMID 14734786].
- Found in complexes with one another: GRM8, INHBB [PMID 14734786].
- Found in complexes with one another: GRM8, INHBC [PMID 14734786].
- Found in complexes with one another: GRM8, INHBE [PMID 14734786].
- Found in complexes with one another: GRM8, INS [PMID 14734786].
- Found in complexes with one another: GRM8, JAG1 [PMID 14734786].
- Found in complexes with one another: GRM8, JAG2 [PMID 14734786].
- Found in complexes with one another: GRM8, KITLG [PMID 14734786].
- Found in complexes with one another: GRM8, KNG1 [PMID 14734786].
- Found in complexes with one another: GRM8, LEP [PMID 14734786].
- Found in complexes with one another: GRM8, LHB [PMID 14734786].
- Found in complexes with one another: GRM8, LIF [PMID 14734786].
- Found in complexes with one another: GRM8, LTA [PMID 14734786].
- Found in complexes with one another: GRM8, MLN [PMID 14734786].
- Found in complexes with one another: GRM8, MSTN [PMID 14734786].
- Found in complexes with one another: GRM8, NDP [PMID 14734786].
- Found in complexes with one another: GRM8, NGF [PMID 14734786].
- Found in complexes with one another: GRM8, NODAL [PMID 14734786].
- Found in complexes with one another: GRM8, NPPA [PMID 14734786].
- Found in complexes with one another: GRM8, NPY [PMID 14734786].
- Found in complexes with one another: GRM8, NRG1 [PMID 14734786].
- Found in complexes with one another: GRM8, NRG2 [PMID 14734786].
- Found in complexes with one another: GRM8, NRG3 [PMID 14734786].
- Found in complexes with one another: GRM8, NRG4 [PMID 14734786].
- Found in complexes with one another: GRM8, NTF3 [PMID 14734786].
- Found in complexes with one another: GRM8, NTF4 [PMID 14734786].
- Found in complexes with one another: GRM8, OXT [PMID 14734786].
- Found in complexes with one another: GRM8, PDGFA [PMID 14734786].
- Found in complexes with one another: GRM8, PDGFB [PMID 14734786].
- Found in complexes with one another: GRM8, POMC [PMID 14734786].
- Found in complexes with one another: GRM8, PPY [PMID 14734786].
- Found in complexes with one another: GRM8, PRL [PMID 14734786].
- Found in complexes with one another: GRM8, PRLH [PMID 14734786].
- Found in complexes with one another: GRM8, PYY [PMID 14734786].
- Found in complexes with one another: GRM8, SCT [PMID 14734786].
- Found in complexes with one another: GRM8, SHH [PMID 14734786].
- Found in complexes with one another: GRM8, SST [PMID 14734786].
- Found in complexes with one another: GRM8, TAC1 [PMID 14734786].
- Found in complexes with one another: GRM8, TAC3 [PMID 14734786].
- Found in complexes with one another: GRM8, TGFA [PMID 14734786].
- Found in complexes with one another: GRM8, TGFB1 [PMID 14734786].
- Found in complexes with one another: GRM8, TGFB2 [PMID 14734786].
- Found in complexes with one another: GRM8, TGFB3 [PMID 14734786].
- Found in complexes with one another: GRM8, THPO [PMID 14734786].
- Found in complexes with one another: GRM8, TNF [PMID 14734786].
- Found in complexes with one another: GRM8, TNFSF10 [PMID 14734786].
- Found in complexes with one another: GRM8, TRH [PMID 14734786].
- Found in complexes with one another: GRM8, TSHB [PMID 14734786].
- Found in complexes with one another: GRM8, TXLNA [PMID 14734786].
- Found in complexes with one another: GRM8, VEGFA [PMID 14734786].
- Found in complexes with one another: GRM8, VEGFB [PMID 14734786].
- Found in complexes with one another: GRM8, VEGFC [PMID 14734786].
- Found in complexes with one another: GRM8, VEGFD [PMID 14734786].
- Found in complexes with one another: GRM8, VIP [PMID 14734786].
- Found in complexes with one another: GRM8, WNT1 [PMID 14734786].
- Found in complexes with one another: GRM8, WNT10A [PMID 14734786].
- Found in complexes with one another: GRM8, WNT10B [PMID 14734786].
- Found in complexes with one another: GRM8, WNT11 [PMID 14734786].
- Found in complexes with one another: GRM8, WNT16 [PMID 14734786].
- Found in complexes with one another: GRM8, WNT2 [PMID 14734786].
- Found in complexes with one another: GRM8, WNT2B [PMID 14734786].
- Found in complexes with one another: GRM8, WNT3 [PMID 14734786].
- Found in complexes with one another: GRM8, WNT3A [PMID 14734786].
- Found in complexes with one another: GRM8, WNT4 [PMID 14734786].
- Found in complexes with one another: GRM8, WNT5A [PMID 14734786].
- Found in complexes with one another: GRM8, WNT5B [PMID 14734786].
- Found in complexes with one another: GRM8, WNT6 [PMID 14734786].
- Found in complexes with one another: GRM8, WNT7A [PMID 14734786].
- Found in complexes with one another: GRM8, WNT7B [PMID 14734786].
- Found in complexes with one another: GRM8, WNT8A [PMID 14734786].
- Found in complexes with one another: GRM8, WNT8B [PMID 14734786].
- Found in complexes with one another: GRM8, WNT9A [PMID 14734786].
- Found in complexes with one another: GRM8, WNT9B [PMID 14734786].
- Found in complexes with one another: GNAI1, GNB3, GNGT2, SMO [PMID 14734786].
- Found in complexes with one another: GNAI2, GNB5, SMO [PMID 14734786].
- Found in complexes with one another: AGT, SMO [PMID 14734786].
- Found in complexes with one another: AREG, SMO [PMID 14734786].
- Found in complexes with one another: AVP, SMO [PMID 14734786].
- Found in complexes with one another: BDNF, SMO [PMID 14734786].
- Found in complexes with one another: BMP10, SMO [PMID 14734786].
- Found in complexes with one another: BMP15, SMO [PMID 14734786].
- Found in complexes with one another: BMP2, SMO [PMID 14734786].
- Found in complexes with one another: BMP3, SMO [PMID 14734786].
- Found in complexes with one another: BMP4, SMO [PMID 14734786].
- Found in complexes with one another: BMP5, SMO [PMID 14734786].
- Found in complexes with one another: BMP6, SMO [PMID 14734786].
- Found in complexes with one another: BMP7, SMO [PMID 14734786].
- Found in complexes with one another: BMP8B, SMO [PMID 14734786].
- Found in complexes with one another: BTC, SMO [PMID 14734786].
- Found in complexes with one another: CALCA, SMO [PMID 14734786].
- Found in complexes with one another: CALCB, SMO [PMID 14734786].
- Found in complexes with one another: CCK, SMO [PMID 14734786].
- Found in complexes with one another: CD40LG, SMO [PMID 14734786].
- Found in complexes with one another: CD80, SMO [PMID 14734786].
- Found in complexes with one another: CD86, SMO [PMID 14734786].
- Found in complexes with one another: CGA, SMO [PMID 14734786].
- Found in complexes with one another: CRH, SMO [PMID 14734786].
- Found in complexes with one another: CSF2, SMO [PMID 14734786].
- Found in complexes with one another: CSF3, SMO [PMID 14734786].
- Found in complexes with one another: CXCL8, SMO [PMID 14734786].
- Found in complexes with one another: DBI, SMO [PMID 14734786].
- Found in complexes with one another: DHH, SMO [PMID 14734786].
- Found in complexes with one another: DLL1, SMO [PMID 14734786].
- Found in complexes with one another: DLL3, SMO [PMID 14734786].
- Found in complexes with one another: DLL4, SMO [PMID 14734786].
- Found in complexes with one another: EDN1, SMO [PMID 14734786].
- Found in complexes with one another: EDN2, SMO [PMID 14734786].
- Found in complexes with one another: EDN3, SMO [PMID 14734786].
- Found in complexes with one another: EGF, SMO [PMID 14734786].
- Found in complexes with one another: EPO, SMO [PMID 14734786].
- Found in complexes with one another: EREG, SMO [PMID 14734786].
- Found in complexes with one another: FASLG, SMO [PMID 14734786].
- Found in complexes with one another: FGF1, SMO [PMID 14734786].
- Found in complexes with one another: FGF10, SMO [PMID 14734786].
- Found in complexes with one another: FGF11, SMO [PMID 14734786].
- Found in complexes with one another: FGF13, SMO [PMID 14734786].
- Found in complexes with one another: FGF14, SMO [PMID 14734786].
- Found in complexes with one another: FGF16, SMO [PMID 14734786].
- Found in complexes with one another: FGF17, SMO [PMID 14734786].
- Found in complexes with one another: FGF18, SMO [PMID 14734786].
- Found in complexes with one another: FGF19, SMO [PMID 14734786].
- Found in complexes with one another: FGF2, SMO [PMID 14734786].
- Found in complexes with one another: FGF20, SMO [PMID 14734786].
- Found in complexes with one another: FGF21, SMO [PMID 14734786].
- Found in complexes with one another: FGF22, SMO [PMID 14734786].
- Found in complexes with one another: FGF23, SMO [PMID 14734786].
- Found in complexes with one another: FGF3, SMO [PMID 14734786].
- Found in complexes with one another: FGF4, SMO [PMID 14734786].
- Found in complexes with one another: FGF5, SMO [PMID 14734786].
- Found in complexes with one another: FGF6, SMO [PMID 14734786].
- Found in complexes with one another: FGF7, SMO [PMID 14734786].
- Found in complexes with one another: FGF8, SMO [PMID 14734786].
- Found in complexes with one another: FGF9, SMO [PMID 14734786].
- Found in complexes with one another: FSHB, SMO [PMID 14734786].
- Found in complexes with one another: GAL, SMO [PMID 14734786].
- Found in complexes with one another: GAST, SMO [PMID 14734786].
- Found in complexes with one another: GCG, SMO [PMID 14734786].
- Found in complexes with one another: GDF10, SMO [PMID 14734786].
- Found in complexes with one another: GDF11, SMO [PMID 14734786].
- Found in complexes with one another: GDF2, SMO [PMID 14734786].
- Found in complexes with one another: GDF3, SMO [PMID 14734786].
- Found in complexes with one another: GDF5, SMO [PMID 14734786].
- Found in complexes with one another: GDF6, SMO [PMID 14734786].
- Found in complexes with one another: GDF7, SMO [PMID 14734786].
- Found in complexes with one another: GDF9, SMO [PMID 14734786].
- Found in complexes with one another: GDNF, SMO [PMID 14734786].
- Found in complexes with one another: GH1, SMO [PMID 14734786].
- Found in complexes with one another: GHRH, SMO [PMID 14734786].
- Found in complexes with one another: GIP, SMO [PMID 14734786].
- Found in complexes with one another: GNRH1, SMO [PMID 14734786].
- Found in complexes with one another: GRP, SMO [PMID 14734786].
- Found in complexes with one another: HBEGF, SMO [PMID 14734786].
- Found in complexes with one another: HGF, SMO [PMID 14734786].
- Found in complexes with one another: IFNA1, SMO [PMID 14734786].
- Found in complexes with one another: IFNA10, SMO [PMID 14734786].
- Found in complexes with one another: IFNA13, SMO [PMID 14734786].
- Found in complexes with one another: IFNA14, SMO [PMID 14734786].
- Found in complexes with one another: IFNA16, SMO [PMID 14734786].
- Found in complexes with one another: IFNA17, SMO [PMID 14734786].
- Found in complexes with one another: IFNA2, SMO [PMID 14734786].
- Found in complexes with one another: IFNA21, SMO [PMID 14734786].
- Found in complexes with one another: IFNA4, SMO [PMID 14734786].
- Found in complexes with one another: IFNA5, SMO [PMID 14734786].
- Found in complexes with one another: IFNA6, SMO [PMID 14734786].
- Found in complexes with one another: IFNA7, SMO [PMID 14734786].
- Found in complexes with one another: IFNA8, SMO [PMID 14734786].
- Found in complexes with one another: IFNB1, SMO [PMID 14734786].
- Found in complexes with one another: IFNG, SMO [PMID 14734786].
- Found in complexes with one another: IFNW1, SMO [PMID 14734786].
- Found in complexes with one another: IGF1, SMO [PMID 14734786].
- Found in complexes with one another: IGF2, SMO [PMID 14734786].
- Found in complexes with one another: IHH, SMO [PMID 14734786].
- Found in complexes with one another: IL10, SMO [PMID 14734786].
- Found in complexes with one another: IL11, SMO [PMID 14734786].
- Found in complexes with one another: IL12A, SMO [PMID 14734786].
- Found in complexes with one another: IL12B, SMO [PMID 14734786].
- Found in complexes with one another: IL13, SMO [PMID 14734786].
- Found in complexes with one another: IL15, SMO [PMID 14734786].
- Found in complexes with one another: IL16, SMO [PMID 14734786].
- Found in complexes with one another: IL17A, SMO [PMID 14734786].
- Found in complexes with one another: IL18, SMO [PMID 14734786].
- Found in complexes with one another: IL1A, SMO [PMID 14734786].
- Found in complexes with one another: IL1B, SMO [PMID 14734786].
- Found in complexes with one another: IL3, SMO [PMID 14734786].
- Found in complexes with one another: IL4, SMO [PMID 14734786].
- Found in complexes with one another: IL5, SMO [PMID 14734786].
- Found in complexes with one another: IL6, SMO [PMID 14734786].
- Found in complexes with one another: IL7, SMO [PMID 14734786].
- Found in complexes with one another: IL9, SMO [PMID 14734786].
- Found in complexes with one another: INHA, SMO [PMID 14734786].
- Found in complexes with one another: INHBA, SMO [PMID 14734786].
- Found in complexes with one another: INHBB, SMO [PMID 14734786].
- Found in complexes with one another: INHBC, SMO [PMID 14734786].
- Found in complexes with one another: INHBE, SMO [PMID 14734786].
- Found in complexes with one another: INS, SMO [PMID 14734786].
- Found in complexes with one another: JAG1, SMO [PMID 14734786].
- Found in complexes with one another: JAG2, SMO [PMID 14734786].
- Found in complexes with one another: KITLG, SMO [PMID 14734786].
- Found in complexes with one another: KNG1, SMO [PMID 14734786].
- Found in complexes with one another: LEP, SMO [PMID 14734786].
- Found in complexes with one another: LHB, SMO [PMID 14734786].
- Found in complexes with one another: LIF, SMO [PMID 14734786].
- Found in complexes with one another: LTA, SMO [PMID 14734786].
- Found in complexes with one another: MLN, SMO [PMID 14734786].
- Found in complexes with one another: MSTN, SMO [PMID 14734786].
- Found in complexes with one another: NDP, SMO [PMID 14734786].
- Found in complexes with one another: NGF, SMO [PMID 14734786].
- Found in complexes with one another: NODAL, SMO [PMID 14734786].
- Found in complexes with one another: NPPA, SMO [PMID 14734786].
- Found in complexes with one another: NPY, SMO [PMID 14734786].
- Found in complexes with one another: NRG1, SMO [PMID 14734786].
- Found in complexes with one another: NRG2, SMO [PMID 14734786].
- Found in complexes with one another: NRG3, SMO [PMID 14734786].
- Found in complexes with one another: NRG4, SMO [PMID 14734786].
- Found in complexes with one another: NTF3, SMO [PMID 14734786].
- Found in complexes with one another: NTF4, SMO [PMID 14734786].
- Found in complexes with one another: OXT, SMO [PMID 14734786].
- Found in complexes with one another: PDGFA, SMO [PMID 14734786].
- Found in complexes with one another: PDGFB, SMO [PMID 14734786].
- Found in complexes with one another: POMC, SMO [PMID 14734786].
- Found in complexes with one another: PPY, SMO [PMID 14734786].
- Found in complexes with one another: PRL, SMO [PMID 14734786].
- Found in complexes with one another: PRLH, SMO [PMID 14734786].
- Found in complexes with one another: PYY, SMO [PMID 14734786].
- Found in complexes with one another: SCT, SMO [PMID 14734786].
- Found in complexes with one another: SHH, SMO [PMID 14734786].
- Found in complexes with one another: SMO, SST [PMID 14734786].
- Found in complexes with one another: SMO, TAC1 [PMID 14734786].
- Found in complexes with one another: SMO, TAC3 [PMID 14734786].
- Found in complexes with one another: SMO, TGFA [PMID 14734786].
- Found in complexes with one another: SMO, TGFB1 [PMID 14734786].
- Found in complexes with one another: SMO, TGFB2 [PMID 14734786].
- Found in complexes with one another: SMO, TGFB3 [PMID 14734786].
- Found in complexes with one another: SMO, THPO [PMID 14734786].
- Found in complexes with one another: SMO, TNF [PMID 14734786].
- Found in complexes with one another: SMO, TNFSF10 [PMID 14734786].
- Found in complexes with one another: SMO, TRH [PMID 14734786].
- Found in complexes with one another: SMO, TSHB [PMID 14734786].
- Found in complexes with one another: SMO, TXLNA [PMID 14734786].
- Found in complexes with one another: SMO, VEGFA [PMID 14734786].
- Found in complexes with one another: SMO, VEGFB [PMID 14734786].
- Found in complexes with one another: SMO, VEGFC [PMID 14734786].
- Found in complexes with one another: SMO, VEGFD [PMID 14734786].
- Found in complexes with one another: SMO, VIP [PMID 14734786].
- Found in complexes with one another: SMO, WNT1 [PMID 14734786].
- Found in complexes with one another: SMO, WNT10A [PMID 14734786].
- Found in complexes with one another: SMO, WNT10B [PMID 14734786].
- Found in complexes with one another: SMO, WNT11 [PMID 14734786].
- Found in complexes with one another: SMO, WNT16 [PMID 14734786].
- Found in complexes with one another: SMO, WNT2 [PMID 14734786].
- Found in complexes with one another: SMO, WNT2B [PMID 14734786].
- Found in complexes with one another: SMO, WNT3 [PMID 14734786].
- Found in complexes with one another: SMO, WNT3A [PMID 14734786].
- Found in complexes with one another: SMO, WNT4 [PMID 14734786].
- Found in complexes with one another: SMO, WNT5A [PMID 14734786].
- Found in complexes with one another: SMO, WNT5B [PMID 14734786].
- Found in complexes with one another: SMO, WNT6 [PMID 14734786].
- Found in complexes with one another: SMO, WNT7A [PMID 14734786].
- Found in complexes with one another: SMO, WNT7B [PMID 14734786].
- Found in complexes with one another: SMO, WNT8A [PMID 14734786].
- Found in complexes with one another: SMO, WNT8B [PMID 14734786].
- Found in complexes with one another: SMO, WNT9A [PMID 14734786].
- Found in complexes with one another: SMO, WNT9B [PMID 14734786].
- Found in complexes with one another: GNAI1, GNB5 [PMID 14734786, 25733868].
- Found in complexes with one another: GNAI2, GNB3 [PMID 14734786].